PIAS2: innate immunity interactions
Curated in InnateDB. Organism: Homo sapiens.

- Complex of 6 interactors (physical interaction; SUMO1 as enzyme, AR as enzyme target, SAE1 as enzyme, UBA2 as enzyme, UBE2I as enzyme, PIAS2 as enzyme). sumoylation reaction, PMID 12764129
- Complex of 6 interactors (sumoylation; SUMO1 as enzyme, STAT1 as enzyme target, SAE1 as enzyme, UBA2 as enzyme, UBE2I as enzyme, PIAS2 as enzyme). sumoylation reaction, PMID 12764129
- PIAS2 interacts with RUFY1 (physical association). pull down, epithelial cell, embryonic kidney cell line, PMID 21988832; coimmunoprecipitation, epithelial cell, embryonic kidney cell line, PMID 21988832; affinity chromatography technology, PMID 21988832
- TRIM23 interacts with PIAS2 (physical association). two hybrid, PMID 25416956